PNP1 (SGD:S000004199)
GO-CAM causal activity model. Organism: Saccharomyces cerevisiae S288C.

Annotated activities:
- PNP1 has inosine nucleosidase activity [direct assay: PMID 19001417]
- PNP1 acts in guanosine catabolic process [mutant phenotype: PMID 23670538]
- PNP1 acts in inosine catabolic process [mutant phenotype: PMID 11466296]
- PNP1 acts in nicotinate nucleotide salvage [genetic interaction: PMID 17482543]
- PNP1 acts in NAD+ biosynthetic process via the salvage pathway [genetic interaction: PMID 19001417]
- PNP1 has nicotinamide riboside hydrolase activity [direct assay: PMID 19001417]
- PNP1 has purine-nucleoside phosphorylase activity [mutant phenotype: PMID 11466296]
Other statements:
- PNP1 (located in cytoplasm) [curator inference: PMID 17482543]